Text mining of the figure suggests these Homo sapiens genes: PTEN, PDK1, BAD, MTOR, XIAP

Caption: In healthy cells, mitogenic growth factors signaling through the MAPK pathway trigger sequential phosphorylation and activation of MEK and ERK kinases, which in turn leads to stabilization of Mcl-1, activation of Bcl-2, and degradation of Bim, thereby promoting cell survival. In tumors with B-RAF mutations, B-Raf causes pathway activation independent of upstream signaling by either directly activating MEK1/2 or activating c-Raf, depending on the B-Raf variant present. In this issue of the JCI, Cragg et al. show that MEK inhibitors such as U0126, PD098059, and PD325901 upregulate Bim but do not induce regressions of tumors harboring B-RAF mutations (). The authors also propose that Bcl-2 and Bcl-xL neutralize the increased Bim, thereby diminishing the potential apoptotic effect of the MEK inhibitors. Consistent with this model, the authors show that addition of the Bcl-2/Bcl-xL antagonist ABT-737 enhances the apoptotic effect of MEK inhibition. When Bcl-2 and Bcl-xL are antagonized, the upregulated Bim binds to Mcl-1, causing it to release Bak and/or Bax, leading to cytochrome c release and subsequent apoptosis. Because tumors with B-RAF mutations are dependent on the MAPK pathway rather than the Akt pathway for survival, combining a MEK inhibitor and a Bcl-2/Bcl-xL antagonist appears to be a promising strategy for treating these tumors. c-FLIP, cellular FLICE (caspase 8) inhibitory protein; Grb, growth factor receptor–bound protein 2; GSK, glycogen synthase kinase; mTOR, mammalian target of rapamycin; PDK1, phosphoinositide-dependent kinase 1; PH, pleckstrin homology domain; PIP2, phosphoinositol-4,5-bisphosphate; PIP3, phosphoinositol-3,4,5-trisphosphate; PTEN, phosphatase and tensin homolog; SOS, son of sevenless; XIAP, X-linked inhibitor of apoptosis protein.
Paper: Anticancer therapy: boosting the bang of Bim. Andrea Wahner Hendrickson, et al. J Clin Invest. 2008 Nov 3;118(11):3582-3584. PMC2571037, F1
Pathway figure: Anticancer therapy: boosting the bang of Bim
